One subsystem of OptFlux repository model AraGEM, a genome-scale metabolic model of Arabidopsis thaliana: 3 reactions and 1 gene.

reaction | equation | compartment | EC | gene rule | PMID
TCM11 | ATP_c [cytosol] <=> ATP_m [mitochondrion] | several | - | - | -
TCP20 | ATP_c [cytosol] <=> ATP_p [plastid] | several | - | - | -
PEROXISOMAL ABC TRANSPORTER 1 | ATP_c [cytosol] <=> ATP_x [peroxisome] | several | - | ABCD1 | -

Subsystem: ATP transporter